CC2D1A (Homo sapiens): relations recorded in PhosphoSitePlus

CC2D1A has its phosphorylation controlled by CDK1 [PMID 16964243, 18220336, 18669648, 18847512, 19276368, 19413330 and 10 more]; CDK2 [PMID 16964243, 18220336, 18669648, 18847512, 19276368, 19413330 and 10 more].